Pathway figure: Interleukin-1B (IL-1B) stimulates SERT activity through an interleukin-1 receptor (IL-1R)- and p38 MAPK-dependent signaling pathway
Paper: A Dialogue between the Immune System and Brain, Spoken in the Language of Serotonin. Nicole L. Baganz, et al. ACS Chem Neurosci. 2013 Jan 16;4(1):48-63. PMC3547518, F3
Possible Homo sapiens genes, matched automatically to the figure's text: MAPK9, MAPK11, MAPK13, MAPK14, MAPK8, MAPK10, MAPK12, MAPK3, MAPK1, IL1B

Caption: Interleukin-1β (IL-1β) stimulates SERT activity through an interleukin-1 receptor (IL-1R)- and p38 MAPK-dependent signaling pathway.
